iLB1027_lipid: Nucleotide metabolism: Purine metabolism
Organism: Phaeodactylum tricornutum CCAP 1055/1
76 reactions and 52 genes.

reaction | equation | compartment | EC | gene rule | PMID
Adenosine monophosphate deaminase | AMP + H2O + H+ => IMP + Ammonium | cytosol | 3.5.4.17, 3.5.4.6 | PHATRDRAFT_800 | -
IMP dehydrogenase | H2O + IMP + NAD+ => H+ + NADH + Xanthosine 5'-phosphate | cytosol | 1.1.1.205 | PHATRDRAFT_31718 | -
GMP synthase | ATP + Ammonium + Xanthosine 5'-phosphate => AMP + GMP + 2 H+ + Diphosphate | cytosol | 6.3.5.2 | PHATRDRAFT_27735 | -
Guanine phosphoribosyltransferase | Guanine + 5-Phospho-alpha-D-ribose 1-diphosphate <=> GMP + Diphosphate | cytosol | 2.4.2.8, 2.4.2.7, 2.4.2.22 | PHATRDRAFT_6834 | -
5'-nucleotidase (GMP) | GMP + H2O <=> Guanosine + Phosphate | cytosol | 3.1.3.5 | PHATRDRAFT_1784 or PHATRDRAFT_1358 | -
Purine-nucleoside phosphorylase (Guanosine) | Guanosine + Phosphate <=> Guanine + Alpha-D-Ribose 1-phosphate | cytosol | 2.4.2.15, 2.4.2.1 | PHATRDRAFT_15948 [Phatr3_EG02569] | -
Guanine deaminase | Guanine + H2O + H+ => Ammonium + Xanthine | cytosol | 3.5.4.3 | PHATRDRAFT_1769 | -
Xanthine phosphoribosyltransferase | 5-Phospho-alpha-D-ribose 1-diphosphate + Xanthine <=> Diphosphate + Xanthosine 5'-phosphate | cytosol | 2.4.2.8, 2.4.2.22 | PHATRDRAFT_35566 | -
GMP synthase | ATP + L-Glutamine + H2O + Xanthosine 5'-phosphate => AMP + L-Glutamate + GMP + 2 H+ + Diphosphate | cytosol | 6.3.5.2 | PHATRDRAFT_27735 | -
Guanylate kinase (GMP:ATP) | ATP + GMP => ADP + GDP | cytosol | 2.7.4.8 | PHATRDRAFT_11281 or PHATRDRAFT_11131 | -
5'-nucleotidase (XMP) | H2O + Xanthosine 5'-phosphate => Phosphate + Xanthosine | cytosol | 3.1.3.5 | PHATRDRAFT_1784 or PHATRDRAFT_1358 | -
Purine-nucleoside phosphorylase (Xanthosine) | Phosphate + Xanthosine <=> Alpha-D-Ribose 1-phosphate + Xanthine | cytosol | 2.4.2.1, 2.4.2.- | PHATRDRAFT_15948 [Phatr3_EG02569] | -
Purine-nucleoside phosphorylase (Adenosine) | Adenosine + Phosphate <=> Adenine + Alpha-D-Ribose 1-phosphate | cytosol | 2.4.2.1 | PHATRDRAFT_15948 [Phatr3_EG02569] | -
Purine-nucleoside phosphorylase (Deoxyadenosine) | Deoxyadenosine + Phosphate <=> 2-Deoxy-D-ribose 1-phosphate + Adenine | cytosol | 2.4.2.1 | PHATRDRAFT_15948 [Phatr3_EG02569] | -
Purine-nucleoside phosphorylase (Deoxyguanosine) | Deoxyguanosine + Phosphate <=> 2-Deoxy-D-ribose 1-phosphate + Guanine | cytosol | 2.4.2.1, 2.4.2.4 | PHATRDRAFT_15948 [Phatr3_EG02569] | -
Purine-nucleoside phosphorylase (Deoxyinosine) | Deoxyinosine + Phosphate <=> 2-Deoxy-D-ribose 1-phosphate + Hypoxanthine | cytosol | 2.4.2.1, 2.4.2.4 | PHATRDRAFT_15948 [Phatr3_EG02569] | -
Purine-nucleoside phosphorylase (Inosine) | Inosine + Phosphate <=> Hypoxanthine + Alpha-D-Ribose 1-phosphate | cytosol | 2.4.2.15, 2.4.2.1 | PHATRDRAFT_15948 [Phatr3_EG02569] | -
Hypoxanthine phosphoribosyltransferase (Hypoxanthine) | Hypoxanthine + 5-Phospho-alpha-D-ribose 1-diphosphate <=> IMP + Diphosphate | cytosol | 2.4.2.8 | PHATRDRAFT_35566 | -
Adenylosuccinate synthase | L-Aspartate + GTP + IMP => N6-(1,2-Dicarboxyethyl)-AMP + GDP + 2 H+ + Phosphate | cytosol | 6.3.4.4 | PHATRDRAFT_26256 | -
Adenylsuccinate lyase | N6-(1,2-Dicarboxyethyl)-AMP => AMP + Fumarate | cytosol | 4.3.2.2 | PHATRDRAFT_18087 | -
Adenylosuccinate lyase | (S)-2-[5-Amino-1-(5-phospho-D-ribosyl)imidazole-4-carboxamido]succinate <=> 5-Amino-1-(5-Phospho-D-ribosyl)imidazole-4-carboxamide + Fumarate | cytosol | 4.3.2.2 | PHATRDRAFT_18087 | -
Phosphoribosylaminoimidazolecarboxamide formyltransferase | 10-Formyltetrahydrofolate + 5-Amino-1-(5-Phospho-D-ribosyl)imidazole-4-carboxamide <=> 5-Formamido-1-(5-phospho-D-ribosyl)imidazole-4-carboxamide + 5,6,7,8-Tetrahydrofolate | cytosol | 2.1.2.3 | PHATRDRAFT_23429 | -
IMP cyclohydrolase | H2O + IMP <=> 5-Formamido-1-(5-phospho-D-ribosyl)imidazole-4-carboxamide | cytosol | 2.1.2.3, 3.5.4.10 | PHATRDRAFT_23429 | -
Phosphoribosylglycinamide formyltransferase | 10-Formyltetrahydrofolate + N1-(5-Phospho-D-ribosyl)glycinamide <=> N2-Formyl-N1-(5-phospho-D-ribosyl)glycinamide + H+ + 5,6,7,8-Tetrahydrofolate | cytosol | 2.1.2.2 | PHATRDRAFT_47067 | -
Phosphoribosylformylglycinamidine synthase | ATP + N2-Formyl-N1-(5-phospho-D-ribosyl)glycinamide + L-Glutamine + H2O => ADP + 2-(Formamido)-N1-(5-phospho-D-ribosyl)acetamidine + L-Glutamate + H+ + Phosphate | cytosol | 6.3.5.3 | PHATRDRAFT_17772 | -
Phosphoribosylaminoimidazole synthase | ATP + 2-(Formamido)-N1-(5-phospho-D-ribosyl)acetamidine => ADP + 5-amino-1-(5-phospho-D-ribosyl)imidazole + 2 H+ + Phosphate | cytosol | 6.3.3.1 | PHATRDRAFT_47067 | -
Phosphoribosylaminoimidazole carboxylase | 5-amino-1-(5-phospho-D-ribosyl)imidazole + CO2 <=> 5-amino-1-(5-phospho-D-ribosyl)imidazole-4-carboxylate + H+ | cytosol | 4.1.1.21 | PHATRDRAFT_25204 | -
Phosphoribosylaminoimidazolesuccinocarboxamide synthase | 5-amino-1-(5-phospho-D-ribosyl)imidazole-4-carboxylate + L-Aspartate + ATP => (S)-2-[5-Amino-1-(5-phospho-D-ribosyl)imidazole-4-carboxamido]succinate + ADP + H+ + Phosphate | cytosol | 6.3.2.6 | PHATRDRAFT_18080 | -
5'-nucleotidase (IMP) | H2O + IMP => Inosine + Phosphate | cytosol | 3.1.3.5, 3.1.3.99 | PHATRDRAFT_1784 or PHATRDRAFT_1358 | -
Hypoxanthine dehydrogenase | H2O + Hypoxanthine + NAD+ => H+ + NADH + Xanthine | cytosol | 1.17.1.4 | PHATRDRAFT_15968 | -
Xanthine  oxidase | H2O + O2 + Xanthine => Hydrogen peroxide + Urate | cytosol | 1.17.3.2 | PHATRDRAFT_15968 | -
Urate oxidase | H2O + O2 + Urate => 5-Hydroxyisourate + Hydrogen peroxide + H+ | cytosol | 1.7.3.3 | PHATRDRAFT_29736 | -
Hydroxyisourate hydrolase | 5-Hydroxyisourate + H2O => 5-Hydroxy-2-oxo-4-ureido-2,5-dihydro-1H-imidazole-5-carboxylate | cytosol | 3.5.2.17 | PHATRDRAFT_49522 | -
5-Hydroxy-2-oxo-4-ureido-2,5-dihydro-1H-imidazole-5-carboxylate decarboxylase, spontaneous | 5-Hydroxy-2-oxo-4-ureido-2,5-dihydro-1H-imidazole-5-carboxylate + H+ => Allantoin + CO2 | cytosol | - | - | -
Allantoinase | Allantoin + H2O => Allantoate + H+ | cytosol | 3.5.2.5 | PHATRDRAFT_35101 | -
Allantoate amidinohydrolase  reversible | Allantoate + H2O <=> (-)-Ureidoglycolate + Urea | cytosol | 3.5.3.4 | PHATRDRAFT_3787 | -
Adenine phosphoribosyltransferase | Adenine + 5-Phospho-alpha-D-ribose 1-diphosphate <=> AMP + Diphosphate | cytosol | 2.4.2.8, 2.4.2.7 | PHATRDRAFT_6834 | -
ATP:Sulfate adenylyltransferase, chloroplast | ATP + H+ + Sulfate => Adenosine 5'-phosphosulfate + Diphosphate | chloroplast | - | PHATRDRAFT_42282 | -
Ribonucleoside-diphosphate reductase (GDP) | GDP + Reduced thioredoxin => DGDP + H2O + Oxidized thioredoxin | cytosol | 1.17.4.1 | Phatr3_EG02241 and PHATRDRAFT_42726 and PHATRDRAFT_15089 | -
DGTP:pyruvate 2-O-phosphotransferase, cytosol | DGDP + H+ + Phosphoenolpyruvate => DGTP + Pyruvate | cytosol | 2.7.1.40 | PHATRDRAFT_46001 or PK2 [PHATRDRAFT_49098] or PHATRDRAFT_54998 | -
Nucleoside triphosphate pyrophosphorylase (dgtp) | DGTP + H2O => DGMP + H+ + Diphosphate | cytosol | 3.6.1.-, 3.6.1.19, 3.6.1.9 | PHATRDRAFT_6756 | -
5'-nucleotidase (dGMP) | DGMP + H2O <=> Deoxyguanosine + Phosphate | cytosol | 3.1.3.5, 3.1.3.89 | PHATRDRAFT_1784 or PHATRDRAFT_1358 | -
Deoxyguanylate kinase (dGMP:ATP) | ATP + DGMP => ADP + DGDP | cytosol | 2.7.4.13, 2.7.4.12, 2.7.4.8 | PHATRDRAFT_11281 or PHATRDRAFT_11131 | -
Nucleoside-diphosphate kinase (ATP:dGDP) | ATP + DGDP => ADP + DGTP | cytosol | 2.7.4.6 | NDK2 [PHATRDRAFT_42104] or NDK1 [PHATRDRAFT_41676] | -
Pyruvate kinase(3) | GDP + H+ + Phosphoenolpyruvate => GTP + Pyruvate | cytosol | 2.7.1.40 | PHATRDRAFT_46001 or PK2 [PHATRDRAFT_49098] or PHATRDRAFT_54998 | -
Ribonucleoside-diphosphate reductase (ADP) | ADP + Reduced thioredoxin => DADP + H2O + Oxidized thioredoxin | cytosol | 1.17.4.1 | Phatr3_EG02241 and PHATRDRAFT_42726 and PHATRDRAFT_15089 | -
DATP:pyruvate O2-phosphotransferase Purine metabolism EC:2.7.1.40 | DADP + H+ + Phosphoenolpyruvate => DATP + Pyruvate | cytosol | 2.7.1.40 | PHATRDRAFT_46001 or PK2 [PHATRDRAFT_49098] or PHATRDRAFT_54998 | -
Nucleoside-diphosphate kinase (ATP:dADP) | ATP + DADP => ADP + DATP | cytosol | 2.7.4.6 | NDK2 [PHATRDRAFT_42104] or NDK1 [PHATRDRAFT_41676] | -
Deoxyadenylate kinase | ATP + DAMP => ADP + DADP | cytosol | 2.7.4.11, 2.7.4.13, 2.7.4.3 | PHATRDRAFT_12436 or PHATRDRAFT_7072 or PHATRDRAFT_38261 | -
Carbamate kinase | ATP + CO2 + Ammonium => ADP + Carbamoyl phosphate + 2 H+ | mitochondria | - | PHATRDRAFT_24238 | -
Adenylate kinase | AMP + ATP => 2 ADP | cytosol | 2.7.4.3 | PHATRDRAFT_12436 or PHATRDRAFT_7072 or PHATRDRAFT_38261 | -
Glutamine phosphoribosyldiphosphate amidotransferase | L-Glutamine + H2O + 5-Phospho-alpha-D-ribose 1-diphosphate => L-Glutamate + Diphosphate + 5-Phospho-beta-D-ribosylamine | cytosol | 2.4.2.14 | PHATRDRAFT_1840 | -
Phosphoribosylglycinamide synthase | ATP + Glycine + 5-Phospho-beta-D-ribosylamine => ADP + N1-(5-Phospho-D-ribosyl)glycinamide + H+ + Phosphate | cytosol | 6.3.4.13 | PHATRDRAFT_47067 | -
Nucleoside diphosphatase  ADP | ADP + H2O => AMP + H+ + Phosphate | cytosol | 3.6.1.5, 3.1.3.2, 3.6.1.9, 3.6.1.53, 3.6.1.15 | PHATRDRAFT_draft1628 | -
Nucleoside diphosphatase  GDP | GDP + H2O => GMP + H+ + Phosphate | cytosol | 3.6.1.6, 3.6.1.5, 3.6.1.42 | PHATRDRAFT_draft1628 | -
Nucleoside-triphosphatase (GTP) | GTP + H2O => GDP + H+ + Phosphate | cytosol | 3.6.1.5, 3.6.5.5, 3.6.1.15, 3.6.5.3, 3.6.5.1, 3.6.5.2, 3.6.5.6, 3.6.5.4 | PHATRDRAFT_draft1628 | -
IDP-apyrase | H2O + IDP => H+ + IMP + Phosphate | cytosol | 3.6.1.6, 3.6.1.5, 3.6.1.64 | PHATRDRAFT_draft1628 | -
Nucleoside-triphosphatase (ITP) | H+ + IDP + Phosphate => H2O + ITP | cytosol | 3.6.1.5 | PHATRDRAFT_draft1628 | -
Nucleoside triphosphate pyrophosphorylase (itp) | H2O + ITP => H+ + IMP + Diphosphate | cytosol | 3.6.1.8, 3.6.1.-, 3.6.1.9 | PHATRDRAFT_6756 | -
5'-nucleotidase (AMP) | AMP + H2O => Adenosine + Phosphate | cytosol | 3.1.3.5 | PHATRDRAFT_1784 or PHATRDRAFT_1358 | -
Adenosine kinase | Adenosine + ATP => ADP + AMP + H+ | cytosol | 2.7.1.74, 2.7.1.20 | PHATRDRAFT_51242 | -
Adenosine deaminase | Adenosine + H2O + H+ => Inosine + Ammonium | cytosol | 3.5.4.4 | PHATRDRAFT_22117 | -
5'-nucleotidase (dAMP) | DAMP + H2O <=> Deoxyadenosine + Phosphate | cytosol | 3.1.3.5, 3.1.3.89 | PHATRDRAFT_1784 or PHATRDRAFT_1358 | -
Deoxyadenosine deaminase | Deoxyadenosine + H2O + H+ => Deoxyinosine + Ammonium | cytosol | 3.5.4.4 | PHATRDRAFT_22117 | -
Nucleoside diphosphate kinase  ATPIDP | ATP + IDP => ADP + ITP | cytosol | 2.7.4.6 | NDK2 [PHATRDRAFT_42104] or NDK1 [PHATRDRAFT_41676] | -
Nucleoside-diphosphate kinase (ATP:GDP) | ATP + GDP => ADP + GTP | cytosol | 2.7.4.6 | NDK2 [PHATRDRAFT_42104] or NDK1 [PHATRDRAFT_41676] | -
Nucleoside triphosphate pyrophosphorylase (gtp) | GTP + H2O => GMP + H+ + Diphosphate | cytosol | 3.6.1.8, 3.6.1.-, 3.6.1.9 | PHATRDRAFT_6756 | -
Sulfate adenylyltransferase | ATP + H+ + Sulfate => Adenosine 5'-phosphosulfate + Diphosphate | cytosol | 2.7.7.4 | PHATRDRAFT_19901 | -
Dinucleosidetriphosphatase | P1,P3-Bis(5'-adenosyl) triphosphate + H2O => ADP + AMP + 2 H+ | cytosol | 3.6.1.29 | PHATRDRAFT_10458 | -
Ap4A hydrolase | P1,P4-Bis(5'-adenosyl) tetraphosphate + H2O => 2 ADP + 2 H+ | cytosol | 3.6.1.41 | PHATRDRAFT_47351 | -
Adenylate cyclase | ATP => CAMP + Diphosphate | cytosol | 4.6.1.1 | PHATRDRAFT_4823 | -
3',5'-cyclic-nucleotide phosphodiesterase | CAMP + H2O => AMP + H+ | cytosol | 3.1.4.53, 3.1.4.17 | PHATRDRAFT_draft1656 | -
Guanylate cyclase | GTP => 3',5'-Cyclic GMP + Diphosphate | cytosol | 4.6.1.2, 4.6.1.1 | PHATRDRAFT_43826 or Phatr3_EG02265 or PHATRDRAFT_draft1265 | -
ATP:GTP 3'-diphosphotransferase | ATP + GTP => AMP + Guanosine 3'-diphosphate 5'-triphosphate | cytosol | 2.7.6.5 | PHATRDRAFT_11099 | -
Guanosine-5'-triphosphate,3'-diphosphate diphosphatase | Guanosine 3'-diphosphate 5'-triphosphate + H2O <=> H+ + Phosphate + Guanosine 3',5'-bis(diphosphate) | cytosol | 3.6.1.40, 3.6.1.11 | PHATRDRAFT_35580 | -
PPGPP phosphohydrolase | H2O + Guanosine 3',5'-bis(diphosphate) => GDP + H+ + Diphosphate | cytosol | 3.1.7.2 | PHATRDRAFT_7629 | -